Glycine, serine and threonine metabolism, photorespiration in Arabidopsis thaliana
Subsystem of OptFlux repository model AraGEM, a genome-scale metabolic model of Arabidopsis thaliana. It holds 1 reaction.

1. alanine transaminase (R00372_x), EC 2.6.1.4
   Glycine_x + 2-Oxoglutarate_x <=> Glyoxylate + L-Glutamate_x  (peroxisome)